Coalpha-[alpha-(2-methyladenin-9-yl)]-Cobeta-adenosylcobamide 5'-phosphate (cpd33941) in ModelSEED biochemistry

formula C69H96CoN21O20P2, charge -2, mass 1660.524; SMILES CC1=C2[N+]3=C(C=C4[N+]5=C(C(C)=C6[N]7[C@@H]8[C@H](CC(N)=O)[C@]6(C)CCC(=O)NC[C@@H](C)OP(=O)([O-])O[C@H]6[C@@H](O)[C@H](O[C@@H]6COP(=O)([O-])[O-])n6c[n+](c9nc(C)nc(N)c96)[Co-3]753([CH2][C@H]3O[C@@H](n5cnc6c(N)ncnc65)[C@H](O)[C@@H]3O)[N+]3=C1[C@@H](CCC(N)=O)[C@](C)(CC(N)=O)[C@]83C)[C@@H](CCC(N)=O)C4(C)C)[C@@H](CCC(N)=O)[C@]2(C)CC(N)=O; InChIKey GNDYJBQEJDFKNL-YOIGBNESSA-I

MetaCyc CPD-20852

Formed in:
- Adenosylcobinamide-GDP + 2-methyladenine ribotide phosphate <=> H+ + GMP + Coalpha-[alpha-(2-methyladenin-9-yl)]-Cobeta-adenosylcobamide 5'-phosphate (rxn47436)
Consumed in:
- H2O + Coalpha-[alpha-(2-methyladenin-9-yl)]-Cobeta-adenosylcobamide 5'-phosphate <=> Phosphate + Coalpha-[alpha-(2-methyladenin-7-yl)]-Cobeta-adenosylcobamide (rxn45519)